Transcription factor: mip130 (Myb-interacting protein 130)
Organism: Drosophila melanogaster
Source: DroID transcription factor to gene interactions

Targets from modENCODE-24-JAN-11 (2879):
Nup188 EndoG FBgn0035002 CAH7 Nep1 CG3184 dgrn CG11703 Rab19 mld CG9175 CG6878 Plzf mRpL40 msd5 DppIII eas CG31457 CG31523 CG1737 Nepl8 CG8209 Pgd CG8677 CG5447
l(3)73Ah CG14079 CASK mRpS30 Prosbeta1 Snx17 CG11674 stas SerT CG4502 Rab6 CG14341 CG14182 Lac CG5104 Chro Ir76a Orai sofe CG30467 Atg2 inc Prosbeta6 Yip1d1 spt4
CG12746 CG15404 CG7772 CG11257 RpS14a ldbr Nnf1b Pli Sar1 CG11788 sicily UQCR-6.4 FANCI CG4896 FBgn0259705 Vps28 form3 CG7246 CG15362 Lrch Smn Adat1 Alg9 CG4025 COX7AL
eIF2alpha CG31636 Yod1 CG6015 Pdrg1 CG1636 Atac3 CG32536 Df31 lin-52 CG18764 eIF3f1 Pbp45 Sfp24F DIP2 Dyb wol Tmhs CG17681 CSN3 stil CG30423 CG8507 CycE Rab23
oaf Ogdh CG16868 SCCRO3 Drsl6 RYBP Tps1 strat CG43066 Naa40 CG6204 CG3402 spartin Kdm2 CG42239 Ir68b CG2701 CG4456 CG16896 galla-1 CG11454 CG6650 MAGE Dcr-2 CG2931
Nthl1 CkIalpha PGS1 Nup62 mahe FBgn0015393 Mcm5 Sod1 twy Sse Prps aPKC eIF2Bdelta CG2124 CG5359 Hph att-ORFB GstT3 Slu7 pasi2 Klp67A lolal dpr14 CG13970 pigs
CG18528 Hsp60A Dab Rif1 Vps4 CG8726 FBgn0261606 Wwox Ssadh Gle1 Prosbeta2R2 Cp110 Hr39 nocte CG8520 CG11291 CG17145 Usp15-31 CG17625 Oseg1 ncd U2A CG5114 CG4119 Blos2
mRpL45 CG7730 CG14968 Oseg6 beg opm IntS8 Elp4 htt CG12824 Cmpk CG5026 CG30103 Der-2 mad2 Bet5 CG16888 Pi3K21B Kpc2 msd1 mthl2 CG33203 Sws1 hdm Polr3D
Bsg CG11362 dwg Usf CG11693 Smg5 nopo CG7798 bif mRpS9 robls54B FeCH Ets97D ohgt CG12118 CG5521 sle CG12316 Vps25 f ATPsyndelta crm CG10445 CG11095 woc
CG32832 Prx4 CG6567 CG3149 CG6000 Acox57D-p bora Tbca RhoGAP93B Act42A CG32813 SkpA Rtnl2 CG9967 Urm1 Spn27A FBgn0261593 Ptp10D NAT1 CG11327 VhaM9.7-a Gr59f ix FBgn0261381 Prosbeta3
CG3847 CG7276 FBgn0030170 puc CG32195 CG30001 sut1 CG15561 CG7483 Ythdf CG10171 SdhB Spase22-23 VhaPPA1-1 CG1360 tzn CG34277 tko CG13123 CG8837 CG14312 Creld pain CG3760 CG1663
Ipk1 CG2889 Pvr Tsp26A Lap1 Hsp83 angel CycB3 HLH4C Spps zetaCOP Pstk Ack-like Itpr Dso1 CG6652 dUTPase Btk Kots Snx6 nsl1 Fancl CG10405 Naa35 Sap47
Vha68-1 CG4615 CG9406 FBgn0033356 CG14990 CG11110 lqf RpS5b Lis-1 Rh5 CG7272 Dpm3 CG8326 CG31100 Nipsnap CG12056 CG42232 Fbl6 mh step Enoph RpS15Aa Alg13 CG32187 CG3793
RpL30 sli CG4887 CG34195 Cap-G CG9084 CG9240 cmet DUBAI CG2887 CG2211 goe Coq5 Mkrn1 CG43367 LanB2 HmgZ CG12920 CG6125 CG15435 CG33523 Ak6 Plekhm1 Spec2 CG2218
CG34447 CG8128 CG18659 Cht2 Tg RpS29 ana1 ttv Su(H) TrxT Ehbp1 Vps50 P58IPK CG14671 CG12766 pippin CG18004 Tom40 Pif1 betaCOP Ntf-2r CG12728 COX4 CG31495 Hen1
CG14983 Bx PIG-H Hpr1 ND-B14.5B Atg16 CG11596 CG3726 Nrg CG16753 CG8675 CG9799 CPT2 trc gzl CG15742 CG2765 CG9663 OstDelta mew Hmbs Taz PIG-X Pi4KIIalpha aux
CG5290 l(3)mbt CG9933 qless CG4957 Prosalpha5 Nasp superdeath Baldspot Ranbp21 CG13084 CG5608 TSG101 Gar1 Alp8 Tsp3A AIMP3 Trf4-1 CG34159 Lnk Vamp7 Pex2 Magi GstE14 Arglu1
rush mino Vsp37A Zip99C TRAM CG2924 CG15891 mRpS35 CG12499 phu CG6833 Trpgamma Su(var)2-10 CG11127 CG13955 Zn72D CG17652 FBgn0035411 CG1571 Pka-C1 Lint-O CG32069 Drice PIG-O Alp13
Gbeta76C CG14693 Bdp1 nst bel mTerf3 mRRF1 CG42372 Srrm1 CG2186 fliI Mst36Fb l(3)psg2 CG8010 eIF3d1 Cp190 RpL41 Golgin97 Miro FBgn0032361 Gk2 Pkc98E Incenp r-l ArfGAP1
Mlf CG34015 Gint3 FBgn0033342 Kr-h2 CG10005 CG2182 CG9114 CG30344 Gr59e bam Fibp PIG-N Agpat4 cora MED6 vari san CG9921 hrg CG10462 CG7741 CG4036 CG11444 mus301
ninaB CG32344 CG33672 CG1354 CG12320 CG3253 CG5715 P5CDh1 Rcc1 CG5704 slpr Vha100-2 CG10428 Diedel Nnk Dhit siz CG32281 Rad1 CG5191 CG10265 Las CG14860 RpS4 CG33172
Itgbn CG4364 CG32061 CG11696 dop Fadd CG14965 CG14630 CG12012 milt CG7365 CG6565 Nacalpha Bacc Ssl1 CG14220 key Rsph4a Spt20 RpS11 Tsen15 CG6791 kermit mtm CG8046
Dph2 Lamtor1 Herp CG32100 l(3)L1231 CCT3 mia baf CG6654 CG6236 sti CG14907 kdn lin CG15120 CG34376 CG12974 trbl mrj CG12182 rg AP-1-2beta asp ZnT35C Galphai
lok RpL23A CG1113 Arl5 Gcn2 CG2076 SmD3 CG7006 CG30349 CG10600 CG14795 dtn Mos mora Ptp99A CG14483 Rpn11 CG8441 CG4174 CG7420 CG11300 Ldaf1 FBgn0028974 nudE snf
CG16989 mus304 Rnf146 DCTN2-p50 CG14244 tum pzg CG31441 mof CG14183 CG6083 mRNA-cap ppk29 Der-1 rnh1 Cam mbt mRpL36 Obp28a CG4911 CG33170 BoYb CG9902 CG14252 RpL36A
Zw10 CG1578 Tbce feo CG14507 Pof vls CG3534 Rme-8 Cdk7 scf NtR CG31122 CG14563 CG30108 CAH3 CG34355 Cortactin Ilp5 tgo CG34396 CG31516 pirk Scm rig
CG17186 CG32599 Nulp1 Cdk12 Rrp42 Nadk1a CG13096 CG30095 Cep97 CG3038 Mst36Fa Vml Or67b Zip88E emei CG9467 jumu SCaMC Argk2 Aprt Ankle2 bbc CG31373 bchs CG12811
Kul icln Rbf2 roh ZnT63C RhoGEF3 CG13829 esc unk squ CG10979 CG11334 Vps53 CG1847 psq Rab39 sip1 l(2)k09913 cni FBgn0053092 Hmt-1 Liprin-alpha Plp CG13560 Psa
CG3520 CG10444 Ubc10 CG1943 Mtmr6 gdl-ORF39 CG7137 cn ms(3)K81 Hsp67Bc wcd SpdS ninaG CG11883 mthl14 Golgin84 Pfdn5 SoYb Sf3a1 FBgn0000054 Nop60B Jon25Bi Stat92E FipoQ Taf13
NKAIN GstT2 CG1764 CG4049 hay spdi Adsl Mvk uzip Ugt35D1 RpS19b mRpS33 B4 lectin-24Db CG8064 Sld5 Psi CG13893 CG10804 Jasper PolG1 deltaCOP FBgn0035195 SMC2 CG5382
botv Snx27 AIMP2 CG9917 Snx1 csw achi CG3594 CG13748 px CG5823 dachs gfzf gkt CycT Ccdc58 CG18336 Prosap Gbeta13F RpL13A Nt5c lmgA CG7201 Mvl Fem-1
crb CG8461 Pmi CG5098 Edem1 CG2003 Vti1a Srx udt CG7694 CG7407 CG15530 flfl CG34208 FBgn0035416 sub ssp3 CG34164 NANS Prosalpha3 Usp16-45 JIL-1 Vps16B Sec61alpha Ist1
CG6420 AdipoR CG17646 DAAM CG5510 jing Wdr33 bs CG7841 CG32579 Diap1 Efa6 Osbp Dh44 bisc FBgn0013984 CG15922 OSCP1 Or71a Smyd4-4 PolZ1 Mettl4 CG7326 CG12106 Rad51D
ouib CG10581 nrv2 Rnb RluA-2 Cmtr1 shrb uncNacbeta Myb nanos mre11 rump P32 Drak mrt CG5592 CG4678 Akap200 CAHbeta Not1 CG9706 CG5281 CG14613 Psf3 Rim2
Lrrk PGAP5 Fit2 CG32533 CG5004 CG32815 Ccdc114 Polr1B WASp Cbl CG30491 ppk6 CG33169 wac Gasz aus CG5068 Plc21C Spred FBgn0030294 FBgn0038421 CanB2 ana3 g Idh3a
p47 Larp4B Xpac CG15412 Sptz Sfp84E Caf1-55 ckn CG6073 Cyp6u1 Calr alc wkd Iswi Alg1 nAChRbeta3 CG33474 CG14309 FucT6 DnaJ-1 FBgn0267912 CG14995 Dph5 CG7829 Reg-2
ZIPIC Khc-73 CG6724 TfIIA-S Naa80 Oga CG5273 CG15771 CG12825 CG12204 mRpL9 CG34133 CG14657 FBgn0037636 dmrt93B Drat FLASH CCDC53 RfC4 Exo70 CG10492 PH4alphaEFB MRG15 hebe Galk
Raf Arpc3B Buffy FBgn0083984 Echs1 Fign CG8435 CG8420 Syngr CG33792 FBgn0041203 CG3719 Cse1 T3dh CG32263 CG8136 subdued CG4282 Acat1 mRpL1 Hgsnat CG10616 Tmem43 phtf CG18011
CG3225 CG2794 CG6321 PolQ CG8545 CG5021 CG33695 scra FASN1 Egm mRpL38 Myo61F apt CG15375 eIF4E1 Septin2 CG5500 ida CG4338 Pka-C3 Pdha Tbc1d8-9 JMJD4 Tao CG15356
Aduk Rpp14a fzy Tim8 Hsdl2 nxf2 CG5455 Sc2 EMC2A Nup107 Arc42 CG5854 CG34315 zpg Gr97a Z600 CG14667 CG1902 trx CG30109 CG31381 Sec31 CG7920 CG17065 dgt1
shu CG13398 Dph1 CG14715 Boh2 Lasp CG9986 Pop5 FBgn0021818 TTLL15 shg BCL7-like Socs16D wapl CG42245 NHP2 CG13871 Pis CG6729 FBgn0024977 MBD-R2 Fit1 Sin3A Ric CG10931
Dlc90F CG16926 Mccc1 Mks1 CG5515 HERC2 CG7049 dl Tango5 srw Tsp42Ee CG2493 CG15213 CG14100 Cyp1 Patsas mars Nf-YB CG31278 CG8475 Nhe1 spin EMC7 CG4619 UbcE2H
CG1598 CG14543 CG12617 Sdhaf3 Nadk2 CG7966 RpS30 ken CG30503 CG34445 Boot RhoGAP54D CenB1A D1 CG43867 pins pita Dlish Snm1 CG10565 alphaTub84B CG12818 Ice2 CG1463 CG5793
Pdk CG32278 CG8778 CLIP-190 dor Sbf Ndf SMC6 Ubc4 vap CG15019 CRMP regucalcin Pex19 FBgn0265434 CG13625 vers Lsd-1 mRpL27 Orc5 CG30161 CG8861 Lrr47 CG1542 Nsf2
MFS16 cue Elk FBgn0034496 CG17568 Tsf2 CG11279 CG8768 CG42445 HEATR2 Phb1 CG11141 CG12219 Hou bic FBgn0000409 Pur-alpha CG13760 CG5885 Alp12 Snap29 CG13005 128up Vha16-5 Obp73a
TM9SF2 asRNA:CR42254 CG33679 pan r CG14696 Ppt2 CG33632 CG7945 CDK2AP1 CG8679 CG13949 pbl Sas-6 CG14712 CG7506 CG32264 CG12020 CG32795 CG4822 wek Gclm CDase CG11882 pinta
CG12024 twe Tsr1 CG12134 Eogt CG5664 CHMP2B dj-1beta Mtr3 egg rgr CG32485 Hexim Tango10 SCCRO Archease Polr2F CG15506 RpL7-like tun CG5653 Rai1 CG34408 CG31915 how
Mul1 Wdr59 Syx7 CG10874 CG9630 l(2)k01209 CG13319 not CG17778 tex PolrMT Sf3b2 CG4332 Hacd2 Opbp mRpL18 CG11149 CG10139 CG13671 AANATL4 Irp-1B RNF220 MTPAP CLS CG11791
bgcn CG4951 CG13365 Hex-t2 Lerp FBgn0267727 CG10898 Nagk bai CG6607 CG10165 Oda Spt-I vig SmD1 Roc1a CG15208 Akt CG16964 her Nct Lk CCT1 CG8272 dom
msl-3 GstS1 CSN4 CG6766 CG10863 CG1582 Reck grp Sem1 CG8389 CG4098 Obp47b RpS10a IntS6 CG33986 Ube4B CG8613 su(w[a]) Uros1 CG13151 CG8460 CG30394 CG12299 sn CG8093
CG32104 CG2147 Amph APC4 VhaSFD Veneno Nedd8 Rab27 Btnd sqh CG12374 CG7650 Or9a CG9515 PIG-A CG8478 CG6845 CG10927 Uck CG4210 Rpn12 ovo Mipp2 CG10254 CG16953
CG6707 Debcl Naxd LTV1 RasGAP1 wge cona tws Fam92 Rheb CG14102 Scgalpha AP-1gamma Es2 FBgn0022772 CG11983 CG1622 Smg6 Lk6 Rpp14b Vps37B CG14969 CG13085 CG15533 HnRNP-K
CheA29a CG11562 CG6788 kto CG14721 Mi-2 CG7646 Tsen54 CG14322 Cpr CG34008 CG30195 RpL6 Rb97D CG32573 beta4GalNAcTA BNIP3 bwa MagR Srp54 Phax Tango9 CG31211 egl Exd2
CG32445 AIF CG5498 CG11658 Fkbp12 Vinc Sirt4 CG6923 Tbp Eh CG9609 robl CG4497 drk CG5478 pyx cpb adp CG10324 CG33090 drongo CG9646 CG34290 Prtl99C CIAPIN1
CG13601 blp Orc6 pigeon Top3alpha PNKP Eps-15 CG30427 Lmpt Adck5 Secp43 mtd CG9386 MESR6 CG11808 Rpt1 Synj atl Dlip3 CG1416 btn Orp8 CG3618 aft CG8366
CG8195 Bgb CG1116 CG5065 CG3808 CG13088 CG42554 Taf4 qtc Arp53D Parg ND-B14.5A CG14442 CG10802 Pka-R1 CG14757 NdufV3 CG2875 Uxs Psf2 sws Shmt Lipt2 CG15111 CG11583
Nt5b unc-119 muskelin FBgn0031821 endos scaf6 CG12121 ey eIF2A SCCRO4 Rip11 Sara robo1 Fic Mov10 FBgn0026753 Sap30 Alr CG34404 pns CG6695 CG8834 Patronin fray hop
CG31898 stai RagC-D CG31643 Aldh-III CG9154 fbl x16 CG17746 Ack CG17219 Efr FBgn0053199 CG12576 thoc5 Myt1 fra CG10418 MED22 CG1941 zf30C l(2)k10201 Ppcs SmydA-6 TfIIEbeta
AhcyL1 SNF4Agamma PIG-T PolE1 CG13380 CG34423 Fnta pie S2P Dek CG12522 PCID2 VhaM9.7-c barr CG10731 CG34194 cyp33 Start1 tant Rilpl CG32537 TBC1D23 tty Sec10 rudhira
cnir Sarm CG1603 CG10011 clu stl sel glu E(bx) ea CG42238 CG7379 Naa15-16 eIF3b bdg cnn rempA Axs cGlr2 NP15.6 CG4610 CG6638 ND-B16.6 Akr1B CG10341
CG14879 galla-2 CG8788 Mybbp1A FBgn0260460 Pglym78 CG9344 yellow-f2 PolE2 CG14966 Gapdh1 chk CG15643 CG33229 Jwa CG13585 Pgant3 CG3505 CG7367 sta Lamtor4 Kmn1 CaBP1 CG32473 Argl
GramD1B nuf CG12991 Sans IKKbeta GNBP3 Mco4 Trissin fs(1)N GEFmeso babo CG30010 mEFTu1 Lztr1 pit Fancm nom Su(var)3-3 sni CG2061 hiw porin CG13501 Nca CG6665
Atg18b CG10914 FBgn0028665 Hsp110 Naprt Cpr65Ec Ald1 casp Rab32 Acp98AB tos sba CG18262 Rassf wdb CG9107 Dhdds Pcmt CG6171 mRpL42 mAcon1 Hip1 CG17819 LPCAT Bruce
CG16952 mge CG11779 Nmt CG8526 CG2767 CG11456 NijC rec CG15432 CG5938 Acf Dolk CG8860 Coq6 Pgi CG1983 Rcd2 Neb-cGP CG13516 Arpc3A Kdm4A HDAC6 CG13599 nmdyn-D7
TM4SF Syx16 CG3168 CG8728 CG33107 Shark Phae1 Septin4 CG8319 CG30059 SrpRalpha CG4598 Tom7 RpL36 CG7083 mRpL12 sip2 CG11786 CG6937 Cdk4 borr Rpt3R ScsbetaG CG8249 HP4
mRpL22 mRpL30 c(3)G Spp CG8405 Tis11 DCTN4-p62 CG12391 CG17508 eIF4G2 timeout FBgn0032679 Npl4 Lcp9 Ube3a Task7 Prp8 CG9410 CycY mip120 Ts CG9590 Pcd CG7878 FBgn0038052
CG9626 bsd Aasdh REPTOR ACXD Pez CG14207 CG3815 CG6700 Nmdmc Dus4 AlkB CG5742 vito CG32102 CG9922 cact Ufsp1 Catsup Rlip lmgB cno CG8611 hpo CG2685
X11L ATP7 CG32856 polo CG12948 Daxx Marf CG3500 CG31142 Taf9 CG7457 Arp2 CG18549 Strump CG15343 Arms VhaAC39-2 CrebB phr CG34310 CG8243 GalT1 Oxp Cog1 Scsalpha1
CG3744 CG18731 CG5555 a6 AnxB9 Nadk1b pic CG34242 Rhp CG8531 prtp l(3)05822 CG16863 CG6583 CG10646 Cdc2rk mRpS17 CG7800 Dbp73D Hrs CG6927 papi Cenp-C Prim2 Su(Tpl)
CG30100 MED15 Nnf1a CG33017 TBC1D5 CG13177 CG13609 Atox1 mTor Pym Eip63E Keap1 Ziz CG6761 spg Rbm13 CG17612 CG32280 CG17732 Khc CG9427 Cdc14 Ufl1 Phs CG1307
Mt2 CG8281 CG7341 EMC2B ppan CG31103 CG2258 Elys Myo31DF AcCoAS Adss CG32301 Tsp42Eq RpL26 Atx2 JhI-21 vib CG12093 CG15892 CG14646 CG9581 CG34446 CtsK2 Chchd3 Uba5
CG7275 CG17841 Rep Rpn10 CG12702 Nemp Klp10A Papst2 CG10853 CG14434 CG3407 CG8204 CG1271 Glys Sec71 Trxr1 SmF Bro CtsB tej CG31229 Atg14 dare CG11007 AnxB11
CtsF SCAP CG32221 CG6340 dlg1 CG34313 p53 epsilonCOP CG32436 alphaSnap CG2224 spn-E dnd gpp 14-3-3epsilon tor CG11052 l(3)neo43 SLIRP1 Tm1 PIG-Wb CG11125 CG11178 Doa CG30379
Phf7 FBgn0032340 CG5250 CG2852 CG4942 SerRS-m Bre1 CG31698 CG15710 Charon Ypel Syx6 raskol neo Pmvk CG30020 ksh BEAF-32 CG13690 CG32276 CG10195 BigH1 ND-ACP CG42376 CG9992
Acox3 Sec20 CG11403 CR30374 ox Cubn2 Atg13 CG9536 Obp93a jar Vang Tbcb Upf2 Ndc80 CG3589 CG1492 parvin Ndc1 CG6574 CG31974 Tdg DPCoAC chb mdu CG12112
wgn Alg12 CG31460 CG4041 sina CG31365 Dso2 mud CG42671 CG14985 Arp6 rogdi fz4 CG13694 RfC3 CG6689 Invadolysin CG3625 Vajk4 FBgn0051713 CG4278 CG8858 CG17207 CG13175 CG12279
CG9117 CG3358 Gr59a Opa1 CG30033 Mapmodulin eIF3k Naus l(2)SH0834 Pmm2 CG31125 aln Hsc70-3 Pino Art1 CG2162 AkhR CG11906 Poc1 Nf1 cpa Shawn Tspo CG18596 a10
IFT57 cyst jigr1 Gga spi Cdc6 MICU3 shi Art7 CG3308 CG9328 brn Dhfr CG9801 indra CG17019 RhoBTB Synd CG32075 ca CG2656 CG14488 Gp150 CG31922 GXIVsPLA2
app U3-55K cN-IIIB Hsp22 nesd cert CG15117 HP1b CG13623 Cep135 CG34288 CG7546 tHMG1 CG31542 mahj ND-B15 IntS14 Septin1 CG15308 PPP4R2r Irk3 tinc CG4080 CG32022 maf-S
Usp1 Meltrin CG17249 CG42340 slv ome CG33557 Prim1 CG13386 Pax CG11601 FBgn0034967 CG14840 gammaTub37C PIG-Wa CG11123 Grip75 stck gwl Rbpn-5 CG31957 CycA homer cal1 ocn
CG12091 cdm CG6712 Gdap2 Drsl1 FBgn0052226 CG12236 dup Acyp2 CG16711 NijA Trmt6 CG32554 BI-1 Pp2A-29B CG42306 AMPKalpha Zwilch HipHop Spase25 Wdr81 CG30383 MEP-1 CG17343 bc10
CG6511 Pxt Polr2G CG33228 GILT2 CG8173 CG33969 CG10209 gdl fan mdy CG11398 BRWD3 CG33116 sky Mef2 CG11342 beta4GalT7 Hmr AQP GstE13 Sting mRpL41 Remo CG30096
tHMG2 Marcal1 Rae1 Cyp6g1 Wsck FBXO11 CG18081 FBgn0259234 ZnT77C Usp47 CG8042 Pp1-87B Sil1 PyK CG1648 lds Uba1 CG8401 toc Orc2 CG16986 RanBPM Rrp46 lwr Ns3
pths CG10307 hng2 PolI Ku80 CG3698 dsh Ravus CG32262 Sam-S CG7208 CG8321 Pdp CG5262 CG4872 thr alpha-Man-IIb CG17127 PTP-ER CG34033 Eb1 Gr5a CG30091 CG14210 Iru
Uba3 G9a tok CycK TyrRS-m CG14610 Slh alphaTub84D CG6683 CG7755 p24-1 CG10959 Vlet CG3706 CG17806 Rtel1 CG8924 Tsp42Ed meigo CG14650 Idh svr Cyp40 CG3368 Vha100-1
Ent2 Sgt1 CG31493 Jra CG15073 lectin-22C fwd Hsc70-5 GABPI yps Mnn1 Mink CG11089 Sdc PSMG1 CG31751 aurA eIF3j Ask1 CG34200 RhoGAPp190 CG7289 CG44836 f-cup Irc
Sas10 CG12877 SmydA-3 crok CG8230 Sras CG12883 Seipin Mfap1 FBgn0026370 CG3021 tra CG18635 Socs36E Cks85A Dpm1 retn Tektin-C Afti CG9150 l(2)09851 Dph4 Gpdh1 Mbs CG42296
Ubc2 CG33111 Sec24AB CG13326 CG6428 CG7550 Klp68D Flad1 ND-13B CG16865 CG34229 dob CG14511 Dhrs4 CCT7 CG42615 CG33774 FBgn0019947 CG31109 TM9SF4 Grp170 magu Ctr1B Fatp1 Cdk5alpha
heph Prx3 CG8399 Spt Acph-1 CG6678 CG8097 CG3803 CG4806 FBgn0038035 CG2694 CG12379 AMPdeam Vps15 Spn55B GM130 CG33964 Dim1 CG8191 krimp cin CG7963 CG9215 CG4884 Paip2
escl BBS1 anox CG9951 Hydr1 Ced-12 CG6409 Tim9b CG31626 Oseg4 PCNA EMC4 CG7600 sbm Sce amrt tapas spas CG4230 CG14130 MAPk-Ak2 CG34199 RpS18 Atg6 RpL37-1
Sod2 Lnpk Su(var)3-7 Pka-R2 CG4452 CG12857 Roe1 CG15814 CG4594 DCTN5-p25 Past1 CG13192 Cul3 Paf-AHalpha lncRNA:CR32368 CG34308 Hnf4 ben Abl Wnk CG14074 COX5B cyc PIG-B CG13868
CG9281 stc l(2)dtl Jupiter SuUR PpV Trc8 CG32409 eIF3c CG14052 CG30338 CG31406 gammaCOP cer RpLP1 prel hd CG10866 CG31141 Xbp1 CG5157 Sln CG7724 ND-B8 ND-19
fln Spg7 cana Nuak PpD3 FBgn0019948 CG13920 CG5080 CG10916 Gmap CG7997 CG8950 COX7AL2 Dbp21E2 obe Tpc1 GckIII GatA gro loco tank CG1896 fs(1)Yb PLCXD CG18508
kst Fs(2)Ket GstO2 CG4679 ApepP Bmcp CG5934 piwi CG10137 Ero1L N mthl7 Prp16 spn-A CG6325 CG11200 Gr63a Nup35 CG9578 exu jagn kappaB-Ras CG34116 Karybeta3 sll
CG11263 Fpgs1 Orc3 CG12096 mTTF CG8237 RecQ4 CG5726 FBgn0038220 FBgn0036125 Psf1 CG11590 CG14787 CG2116 CG16985 CG42699 CG14881 eff FBgn0262742 ND-B18 Mgat1 Pask brv3 CG4239 CD98hc
Corp MCPH1 Cpsf6 CG12945 Acsl CG34203 mtsh Mthfs Pak3 Gdap1 Stim CG13630 Arp5 Or46a Ipp Roc2 tef Regnase-1 CG11698 CG3631 ChLD3 spidey ND-B12 mRpS14 CG31223
CG33981 gig kuk CG7987 Nrd1 CG43693 CG11030 Cyp4g15 dmpd Glyat CG3556 Pfdn1 msb1l Stam TfIIS ATPsynE CG30094 row CG14218 Cox11 CG31633 CG11694 CG11638 CG17221 EMRE
CG10561 ari-2 Sfxn1-3 Usp10 CSN6 Pi3K92E CG14414 CSN5 ATP8A sunn Rab35 CG4511 CG6726 CG13148 SdhA CG31344 ENGase CG31111 CG3281 ND-23 CG10949 Nrx-1 CG7903 Ufd1 CysRS
pygo Ide CG14883 sgg CG5033 wts CG31752 fzr Mps1 BckdhA Dci mnb CG3662 Ubi-p63E Gbeta5 ThrRS slmb CG5532 CG43897 swa CG15708 CoRest CG14339 CG42553 CG33257
Patj Moe CG7840 CG10934 ValRS-m CG6621 Polr2M CG13373 rod CG3918 Trs31 Camp Ykt6 CG12123 AGO1 CG11586 Spt7 Mekk1 PGRP-LD CG15912 CG9839 CG1637 Rbcn-3B IleRS-m CG8839
Setx E(spl)m8-HLH Plap ens wds CG31549 Rpn1 Os-C CG2017 CG13083 kibra osa CG5757 CG4318 fab1 nonC CG8765 CG14864 Hmt4-20 Rh4 CG7737 SkpB CG31388 cib Dap160
IFT52 CG10252 msps CG14982 HSPC300 jvl CG7488 drosha CG42336 CG9752 plu CSN7 Bap60 stumps CG7824 Wee1 CG8516 CG31729 r2d2 gny CG32706 Vha14-1 CG15347 Leash CG17801
CG7227 Prip RtcB CG10347 kuz Art8 nod Mcm7 Pgant6 ppk5 eIF4H1 CG6154 Pfrx eEF1beta Blos4 dgt6 CG3163 Zmynd8 Spc105R vis CG7950 Smyd5 alpha-Est6 TTLL4A Deaf1
Nep7 UQCR-14 Rpn3 CG31776 GstO1 CG13771 l(1)G0289 Rab9 CG10516 akirin Ent1 Dtd CG42542 FBgn0259917 dhd GAPsec eEFSec Tmem18 CG17834 Asph CG15445 Rab4 IntS12 Rfx mRpL14
rdgBbeta Ufc1 FBgn0259704 CG5174 Su(dx) CG14868 CG11333 CG31161 BthD CycB Ssu72 Ance Orct2 MFS15 LanB1 ACOX1 CG7523 Alp1 Mat1 Pink1 Ercc1 Cyt-b5 Jon65Ai Coprox Kpc1
Cpr60D ScsbetaA Hml ck CG8159 CG8001 CG34296 Cerk Actbeta CG5567 FBgn0035707 Mcr SrpRbeta CG32091 Polr3F Spindly Tre1 CG13014 CG5377 arm CG33493 CG7156 Prp38 baz CG12698
nemy CG17147 Fmr1 Prp3 CG11151 coro raptor Mesh1 TM9SF3 Pisd CG14683 wash crim Arpc1 mei-38 loqs CG10907 pug polybromo CROT TfIIFbeta CG14480 Cyt-c1L Vago CG10038
RFeSP Sirup sotv Rbf CG12253 ppl Cks30A Cap-D3 CG31126 CG3223 flw Reepl1 CG9875 CG4853 dao hlk CG13032 CG6094 CG4627 Drp1 FBgn0031308 CG32767 CG12128 RabX5 CG3420
HemK1 lncRNA:CR42862 Strn-Mlck Polr2L foi ari-1 Nuf2 CG8407 Hacl Ir60e mim Rad17 Desat1 Coq2 CG15701 Dgp-1 CG9018 WDR79 CG31743 CG15118 wls CG30389 Manf hyd nonA-l
mtgo CG34012 CG18335 Klp3A Sh3beta TTLL4B CG4069 Kebab CG34149 CG15336 CG6418 JMJD7 Rel Pi3K68D PolA1 beta3GalTII H Dgat2 CG17141 del CG3663 Kdm5 ZnT49B SERCA FBgn0033466
Nup358 CG31465 CG2260 neur AGO2 Arpc2 Mst85C Brr2 MetRS-m tacc tweek Sas-4 CG4554 Pgant4 CG4020 BaraC Gk1 vih twr thoc6 Chd3 CG15747 Mettl2 CG4324 Cirl
Zpr1 CG12288 if Pi4KIIIalpha CG11396 Rpt2 CG14591 Tbcc CG2310 CG5180 MCU Ntf-2 CG7766 CG1316 Kyat CG2604 CG12057 CG30380 promL CG8060 CG17574 CG32708 Zip48C alpha-Man-IIa Etl1
Lrpprc2 CG5013 CG5043 Hira CG15824 Mlh1 CG4935 FBgn0039177 unc CG15930 CG13876 tral NitFhit CG5504 Nhe3 Nup54 dah CG17230 Clp Gem2 CG15601 5PtaseI TAF1B Fdx1 CG15715
Zasp66 Dera Ptpmeg Ube4A Dgkepsilon CG9068 hang myd Ugt36A1 CG4565 CG30484 Sec8 tmod inaE CG7857 TMEM216 Apt1 sigmar CG4045 cup CG11980 egh Npc2e Dpit47 Grip163
GstT1 Pfk CG33777 E2f1 CheB93a mip130 Hrb27C CG11737 FBgn0261353 Dcp-1 Cont CG7639 CG15908 Dad Tsp97E snz CG9577 Br140 CG32772 CCT2 CG15706 CG32679 CG11134 Tailor ergic53
Tti1 CG34435 aurB CG8642
